L-tryptophan biosynthesis in Ruminiclostridium cellulolyticum (strain ATCC 35319 / DSM 5812 / JCM 6584 / H10) (Clostridium cellulolyticum)

Class: Amino-acid biosynthesis

Sub-pathway: L-tryptophan from chorismate
Step 2 of 5: Anthranilate phosphoribosyltransferase, gene trpD (Ccel_3215), UniProt B8I0U9, EC 2.4.2.18
  N-(5-phospho-beta-D-ribosyl)anthranilate + diphosphate = 5-phospho-alpha-D-ribose 1-diphosphate + anthranilate [RHEA:11768]
  Cofactors: Mg(2+)
  Evidence for the pathway: by sequence model
Step 4 of 5: Indole-3-glycerol phosphate synthase, gene trpC (Ccel_3216), UniProt B8I0V0, EC 4.1.1.48
  1-(2-carboxyphenylamino)-1-deoxy-D-ribulose 5-phosphate + H(+) = (1S,2R)-1-C-(indol-3-yl)glycerol 3-phosphate + CO2 + H2O [RHEA:23476]
  Evidence for the pathway: by sequence model
